Organism: Homo sapiens
Source: HGNC, functional category of intercellular communication
Parent category: ecm

Members (12):
- ASPN, BGN, CHAD, DCN, EPYC, FMOD, KERA, LUM, OGN, OMD, PODN, PRELP

Category: small leucine rich repeat proteoglycan